triptonide (part 1 of 2)
Mus musculus, Comparative Toxicogenomics Database, MeSH C084079

Triptonide results in increased expression of mRNA:
- A2m, A3galt2, Aamdc, Aar2, Aard, Abat, Abca17, Abca4, Abcb11, Abcb9, Abcc10, Abcc12, Abcc2, Abcc8, Abcg4, Abcg5, Abcg8, Abhd15, Abhd16b, Abhd17a, Abhd18, Abr, Abtb1, Abtb2, Acad10, Acad11, Acan, Acap1, Acat2, Acbd5, Acbd7, Accs, Ace, Ace2, Acer1, Acer2, Ache, Ackr2, Acmsd, Acot11, Acot6, Acot8, Acox1, Acox3, Acoxl, Acrbp, Acsbg3, Acsl6, Acta1, Acte1, Actl10, Actl6a, Actl6b, Actl7b, Actn3, Actr3, Acvr2b, Acvrl1, Acy1, Adad1, Adam11, Adam1b, Adam21, Adam30, Adam8, Adamts1, Adamts13, Adamtsl4, Adap1, Adar, Adcy2, Adcy7, Adcy8, Add2, Adgrb2, Adgre4, Adgrf1, Adgrf4, Adgrg2, Adig, Adipoq, Adm, Adora2a, Adprhl1, Adra2a, Adra2b, Adrm1, Aen, Afap1l1, Aff1, Afg1l, Agap3, Agbl2, Agbl3, Ager, Agfg1, Agk, Agmat, Ago1, Ahcyl1, Ahrr, Aipl1, Airn, Ak7, Ak8, Akap3, Akap4, Akirin1, Aknad1, Akp3, Akr1b1, Akr1c14, Akt1s1, Aktip, Alas1, Aldh1a3, Aldh3b2, Aldh8a1, Aldob, Alg1, Alg12, Alg2, Alkal2, Alox12, Alox12e, Alox15, Alox8, Alpl, Alx3, Ambra1, Amer3, Amfr, Amh, Amhr2, Amigo3, Amn1, Amotl2, Ampd1, Amy1, Amz1, Anapc11, Anapc7, Ankar, Ankdd1a, Ankmy1, Ankra2, Ankrd2, Ankrd22, Ankrd31, Ankrd34b (PMID 33045310)
- Ankrd35, Ankrd48, Ankrd37, Ankrd45, Ankrd49, Ankrd53, Ankrd55, Ankrd6, Ankrd63, Ankrd65, Ankrd68, Ankrd7, Anks1b, Ankub1, Ano10, Antxr2, Anxa2, Aoc1l2, Aoc2, Aoc3, Ap1ar, Ap1m2, Ap5s1, Ap5z1, Apba2, Apbb1, Apc2, Aplf, Aplnr, Aplp1, Apmap, Apoa1, Apoa5, Apob, Apobec2, Apobr, Apod, Apoh, Apol7b, Apol7e, Apold1, Apom, Apoo, Appbp2os, Aprt-ps, Aqp10-ps, Aqp11, Aqp3, Aqp6, Aqp7, Aqp9, Aqr, Arap3, Areg, Arf2, Arf3, Arf4, Arf4os, Arg1, Arg2, Arhgap1, Arhgap11a, Arhgap12, Arhgap23, Arhgap26, Arhgap28, Arhgap29, Arhgap30, Arhgap33os, Arhgap36, Arhgap4, Arhgap40, Arhgap44, Arhgap45, Arhgap9, Arhgef26, Arhgef38, Arhgef9, Arid1a, Arid1b, Arid3b, Arid3c, Arid4b, Ark2c, Arl1, Arl2bp, Arl4c, Arl4d, Arl5b, Arl5c, Arl6ip1, Armc12, Armcx6, Arpc4, Arpc5l, Arpp19, Arrb2, Arrdc1, Arrdc2, Arrdc3, Arrdc5, Arsg, Art1, Art2b, Art3, Art4, Art5, Arv1, Asap2, Asb10, Asb11, Asb16, Asb17, Asb17os, Asb18, Asb4, Ascc1, Ascl3, Asf1b, Asgr2, Asph, Asphd1, Asphd2, Asprv1, Aspscr1, Ass-ps1, Asz1, Atcay, Ate1, Atf2, Atf3, Atf7, Atf7ip, Atf7ip2, Atg101, Atg12, Atg14, Atg16l1, Atg2a, Atg4b, Atg9a, Atl1, Atoh7, Atosa, Atosb, Atp11c, Atp1a2, Atp1a4, Atp1b2, Atp1b4 (PMID 33045310)
- Atp2a1, Atp2a2, Atp2a3, Atp2b1, Atp2b2, Atp2c1, Atp2c2, Atp5f1b, Atp5f1c, Atp5mf, Atp5mg, Atp5pb, Atp6v1b1, Atp6v1c2, Atp8b1, Atp8b4, Atp9a, Atraid, Atrip, Atrn, Atrx, Rad54l, Aup1, Aurkc, Avil, Avpr1b, Axdnd1, Axin2, Azin2, B3galt5, B3gnt4, B3gnt6, B4galnt1, B4galnt3, B9d1os, Baalc, Baat, Bag6, Baiap2, Baiap3, Bambi-ps1, Batf2, Baz2b, Bbs10, Bbs7, Bbs9, Bcan, Bcas1, Bche, Bcl10, Bcl2l11, Bcl2l15, Bcl6b, Bco2, Bcor, Best2, Bet1, Bet1l, Bex1, Bex6, Bfsp1, Bfsp2, Bglap2, Bglap3, Bhlha15, Bhlhe23, Bicdl2, Bin2, Blcap, Blnk, Bloc1s1, Bloodlinc, Blzf1, Bmal1, Bmp10, Bmp8a, Bms1, Bnip2, Bnip5, Bola3, Bphl, Bpifb9b, Brap, Brd2, Brdt, Brip1os, Brme1, Brox, Brpf1, Bsdc1, Bsn, Bspry, Bsx, Btbd17, Btbd18, Btbd19, Btbd6, Btbd9, Btg2, Btk, Btnl1, Btnl10, Btnl6, Btnl9, Bud13, Bud23, C1d, C1ql4, C2, C2cd2l, C2cd3, C2cd4c, C4b, C4bp, C5ar2, Cab39, Cabp4, Cabp7, Cacfd1, Cacna1f, Cacna1g, Cacna1h, Cacna1i, Cacna1s, Cacna2d2, Cacnb2, Cacng4, Cacng5, Cacng6, Cacul1, Cage1, Calcr, Calhm1, Camk2b, Camk4, Camkv, Camsap3, Camta1, Capn15, Capn7, Capns1, Capns2, Caprin2, Ca11, Ca14, Ca7, Card11, Card14, Card9, Carmil2, Casc3 (PMID 33045310)
- Casp16, Casq1, Cass4, Catsper4, Catsperd, Catsperg1, Cbfa2t3, Cbfb, Cblif, Cbln3, Cbs, Dnaaf19, Ccdc106, Ccdc116, Ccdc127, Ccdc13, Ccdc148, Ccdc154, Ccdc159, Ccdc162, Ccdc166, Ccdc17, Ccdc177, Ccdc186, Ccdc187, Ccdc190, Ccdc191, Ccdc194, Ccdc28a, Ccdc62, Ccdc63, Drc2, Ccdc68, Ccdc71l, Ccdc80, Ccdc81, Ccdc86, Ccdc87, Ccdc88b, Ccdc88c, Ccdc89, Ccdc92, Ccdc92b, Ccdc93, Cfap184, Cckar, Ccl22, Ccl3, Ccl4, Ccm2, Ccn2, Ccnb1, Ccnb3, Ccnd3, Ccnh, Ccni, Ccnjl, Ccnl1, Ccno, Ccnt1, Ccnt2, Ccr4, Cct2, Cct3-ps1, Cct6b, Cct7, Cd163, Cd164, Cd164l2, Cd19, Cd200, Cd200r1, Cd200r3, Cd209c, Cd244a, Cd27, Cd300e, Cd300ld, Cd300lf, Cd33, Cd37, Cd4, Cd40, Cd44, Cd55, Cd59b, Cd70, Cd74, Cd79a, Cd79b, Cd80, Cd84, Cd8b1, Cd93, Cdc20b, Cdc23, Cdc25a, Cdc34, Cdc42ep4, Cdc7, Cdca8, Cdcp1, Cdh1, Cdh22, Cdh4, Cdhr2, Cdhr3, Cdhr4, Cdhr5, Cdip1, Cdiptos, Cdk2, Cdk2ap1, Cdk4, Cdk5r1, Cdk5rap2, Cdk5rap3, Cdk8, Cdk9, Cdkl3, Cdkn1a, Cdkn1c, Cdkn2aip, Cdkn2d, Cdnf, Cdo1, Cdx1, Cdyl2, Ceacam19, Ceacam9, Cebpa, Cebpe, Cecr2, Cela2a, Celf3, Celf5, Celf6, Celsr1, Celsr2, Celsr3, Cemip, Cend1, Cenpo, Cenpt, Cenpx, Cep128, Cep350, Cep43, Cep44, Cep83os (PMID 33045310)
- Ces2e, Ces2f, Ces4a, Cetn2, Cfap119, Cfap126, Cfap251, Cfap300, Cfap43, Cfap45, Cfap53, Cfap58, Cfap77, Cfap97d2, Cftr, Cgref1, Chchd3, Chchd7, Chd5, Cherp, Chga, Chgb, Chit1, Chka, Chl1, Chmp2a, Chpf, Chrm3, Chrm4, Chrna10, Chrna3, Chrna4, Chrnb2, Chrnb4, Chrne, Chst4, Chst8, Chtf8, Ciao1, Ciapin1, Cib3, Cibar2, Cidec, Ciita, Cilp, Cilp2, Cimap1c, Cirbp, Cish, Cited1, Cited4, Ckap5, Cklf, Ckm, Cks1b, Clasrp, Clca2, Clca4a, Clca4c-ps, Clcc1, Clcnkb, Cldn18, Cldn3, Cldn4, Cldn5, Cldn6, Cldn9, Clec10a, Clec11a, Clec2l, Clec4a1, Clhc1, Clic3, Clic6, Clk1, Clps, Cltrn, Cluh, Clxn, Cmah, Cmc4, Cmklr1, Cmya5, Cnbd2, Cnep1r1, Cnga3, Cnga4, Cnih3, Cnih4, Cnksr1, Cnn1, Cnnm2, Cnnm4, Cnot1, Cnot2, Cnot4, Cnp, Nppc, Cnr1, Cnr2, Cntd1, Cntn2, Cntnap2, Cntnap3, Cntnap5a, Coa4, Coasy, Cobll1, Coch, Cog1, Cog8, Col11a2, Col14a1, Col20a1, Col23a1, Col24a1, Col26a1, Col28a1, Col2a1, Col3a1, Col4a3, Col6a2, Col6a4, Col6a5, Col8a2, Col9a3, Colec11, Colgalt2, Colq, Commd1, Commd8, Comp, Cops9, Coq4, Corin, Coro1a, Coro1b, Cotl1, Cox10, Cox16, Cox18, Cox6b2, Cox6c, Cox7a2, Cp, Cpb2, Cpd, Cpeb2, Cplx1, Cplx3, Cplx4 (PMID 33045310)
- Cpm, Cpn1, Cpn2, Cpne5, Cpne9, Cps1, Cpsf6, Cpt2, Cpxm1, Crabp2, Cracd, Crb1, Creb1, Creb3l4, Crebzf, Crem, Crip3, Cript, Crk, Crlf1, Crtac1, Crtam, Crx, Cryab, Cryba1, Csde1, Csf1, Csf1r, Csf2, Csmd1, Csnk2a2ip, Csnk2b, Cspg4b, Cspg5, Csrnp2, Csrnp3, Csrp2, Cst11, Csta1, Cstl1, Ctbp2, Ctcf, Ctf2, Ctrl, Ctsd, Ctsk, Ctss, Cttnbp2nl, Cul3, Cul4a, Cutal, Cux2, Cuzd1, Cwc15, Cwc25, Cx3cr1, Cxcr1, Cxcr4, Cyb5d1, Cybrd1, Cyfip1, Cyfip2, Cyp17a1, Cyp1a2, Cyp24a1, Cyp26a1, Cyp27b1, Cyp2b10, Cyp2b13, Cyp2c23, Cyp2c55, Cyp2c65, Cyp2f2, Cyp2t4, Cyp2u1, Cyp3a13, Cyp3a16, Cyp3a41a, Cyp3a63-ps, Cyp4f13, Cyp4f16, Cyp4f18, Cyp4f37, Cyp4f39, Cyp4f41-ps, Cypt1, Cypt2, Cyth4, Ferry3, Dact3, Daglb, Dao, Dap3, Dapp1, Daxx, Dbndd1, Dbr1, Dbt, Dcakd, Dcdc2c, Dchs1, Dclk1, Dclre1a, Dcst1, Dcst2, Dctn3, Dcun1d3, Dcun1d4, Dda1, Ddhd2, Ddit3, Ddit4l, Ddn, Ddrgk1, Ddx24, Ddx25, Ddx4, Ddx47, Dennd2c, Derl2, Dexi, Dgat1, Dgat2, Dgat2l6, Dgcr6, Dgkeos, Dgkk, Dglucy, Dhfr, Dhh, Dhodh, Dhrs7b, Dhtkd1, Dhx33, Dhx40, Diaph1, Dido1, Dio3, Disp3, Dkk2, Dkkl1, Dleu2, Dlg2, Dlgap1, Dlgap4, Dll1, Dll3, Dll4, Dlx1, Dlx2 (PMID 33045310)
- Dlx3, Dmbx1, Dmc1, Dmrta1, Dmrtb1, Dmtn, Dnaaf4, Dnah1, Dnah10, Dnah12, Dnah17, Dnah2, Dnah2os, Dnah6, Dnah8, Dnah9, Dnai1, Dnai4, Dnai7, Dnaja1, Dnajb1, Dnajb2, Dnajb9, Dnajc22, Dnajc24, Dnajc5, Dnase1l1, Dnase1l2, Dnase1l3, Dnase2a, Dner, Dnhd1, Dnm3, Dnpep, Dntt, Dock10, Dok2, Dop1a, Dot1l, Dpagt1, Dpep1, Dpep2, Dpf2, Dpf3, Dph7, Dpm1, Dpp6, Dppa4, Dpysl5, Dqx1, Draxin, Drc1, Drc3, Drd3, Drosha, Drp2, Fam107a, Dsg4, Dsp, Dst, Dtwd1, Dtx1, Duox1, Duox2, Duoxa2, Dusp13b, Dusp15, Dusp2, Dusp28, Dusp5, Dusp8, Duxbl1, Duxf3, Dxo, Dync1li2, Dynll2, Dynlt4, Dyrk4, Dzank1, Eaf2, Ebf1, Ebf4, Ebi3, Ece1, Echdc3, Eci2, Ecm2, Ecsit, Ect2, Eda2r, Edar, Edc4, Edrf1, Eea1, Eef1a2, Eef1akmt2, Eef1akmt3, Eef2kmt, Eefsec, Efcab15, Drc8, Efcab7, Efcab8, Efhc1, Efhd1, Efna3, Efnb2, Efnb3, Efr3b, Eftud2, Egr2, Egr3, Egr4, Ehf, Eif1ad10, Eif1ad11, Eif1ad14, Eif1ad15, Eif1ad16, Eif1ad17, Eif1ad19, Eif1ad3, Eif1ad6, Eif1ad7, Eif1ad8, Eif2b5, Eif2d, Eif2s3x, Eif3i, Eif3j2, Eif4a2, Eif4a3l1, Eif4e, Eif4ebp1, Eif4g2, Elac2, Elapor1, Elavl2, Elavl3, Eldr, Elf3, Elfn1, Elfn2, Elmo2, Eln, Elobl, Elof1, Emc6, Emd, Eme1 (PMID 33045310)
- Eme2, Emilin1, Eml2, En2, Endog, Endov, Eno3, Enox1, Enox2, Enthd1, Entpd1, Entpd2, Entpd3, Entpd8, Entrep2, Ep400, Epas1, Epb42, Epha1, Epha10, Epha2, Epha7, Epha8, Ephb1, Ephb2, Ephx3, Ephx4, Epm2a, Epm2aip1, Epn3, Epop, Epor, Epx, Eqtn, Eral1, Eras, Ercc3, Ercc8, Ereg, Ergic2, Eri1, Erich5, Erich6, Erlin2, Ermap, Errfi1, Erv3, Esco1, Esd, Esf1, Esm1, Espn, Espnl, Esr2, Esrp1, Esrra, Etfrf1, Etnk1, Etnk2, Etv3, Etv5, Evpl, Exo5, Exoc3l2, Exoc5, Exog, Exph5, Ext2, F12, F13a1, F13b, F2, F2rl1, F2rl3, F8, Fa2h, Faap20, Fabp4, Fam110c, Fam117a, Fam120c, Fam151a, Fam151b, Fam161b, Fam163a, Fam167a, Fam174b, Fam184b, Fam186a, Fam186b, Fam187a, Fam209, Fam222a, Fam229a, Fam241b, Fam43b, Fam72a, Fam78a, Sack1a, Sack1c, Sack1d, Sack1e, Sack1g, Fam90a1b, Fap, Far2, Fars2, Farsb, Fasl, Fat2, Fat4, Fbll1, Fbln2, Fbn1, Fbrsl1, Fbxl12, Fbxl12os, Fbxl20, Fbxl22, Fbxl4, Fbxo15, Fbxo16, Fbxo22, Fbxo27, Fbxo30, Fbxo33, Fbxo39, Fbxo40, Fbxo43, Fbxo47, Fbxo48, Fbxw10, Fbxw18, Fbxw7, Fbxw9, Fcamr, Fcgbp, Fcgr1, Fchsd2, Fcrla, Fen1, Fer1l4, Fermt3, Ffar4, Fgd2, Fgd5, Fgf15, Fgf18, Fgf3, Fgf4 (PMID 33045310)
- Fgf6, Fgf8, Fgf9, Fgfbp1, Fgfbp3, Fgfr1op2, Fgfr3, Fgfr4, Fgl2, Fgr, Fhl1, Fibcd1, Fignl1, Filip1, Fitm1, Flg, Flvcr2, Flywch2, Fmo5, Fmr1nb, Fn1, Fnd3c2, Fndc11, Fndc3c1, Fndc7, Fndc9, Fos, Fosb, Foxa3, Foxd2, Foxd4, Foxg1, Foxj1, Foxk1, Foxm1, Foxn4, Foxo3, Foxo6os, Foxp1, Foxr1, Fpr2, Frat1, Frat2, Frem1, Frg2f1, Frmd4b, Frmd7, Frmpd3, Frmpd4, Frrs1, Frrs1l, Fscn1, Fscn2, Fsd1l, Fst, Fstl4, Ftsj3, Fubp1, Fus, Fut1, Fut2, Fut7, Fut8, Fxr1, Fxyd4, Fzd9, G6pc1, G6pdx, Gabarap, Gabbr2, Gabpb1, Gabrb1, Gabre, Gabrg3, Gabrr1, Gad1, Gad2, Gadd45b, Gal, Gal3st2, Gal3st2b, Gal3st2c, Gal3st3, Galk2, Galnt13, Galnt16, Galnt6, Galnt9, Galr2, Galr3, Gan, Ganc, Gapvd1, Garin4, Garin5b, Gas2l1, Gas2l2, Gast, Gata2, Gata5, Gata5os, Gatad1, Gatad2b, Gatd1, Gbx2, Gcat, Gcgr, Gch1, Gck, Map4k2, Gcsam, Gdap1l1, Gde1, Rgs16, Gdf1, Gdf15, Gdf3, Gdf5, Gdf9, Gdpd2, Gdpd4, Gemin7, Get3, Gfap, Gfpt2, Gfra3, Ggn, Ggt1, Gh, Ghitm, Ghr, Ghsr, Gid4, Ginm1, Gip, Gipc2, Gipc3, Git2, Gja1, Gja10, Gja3, Gja5, Gja8, Gjc2, Gjd3, Gje1, Gli1, Glipr1, Glipr2, Glis3, Glns-ps1, Glra1 (PMID 33045310)
- Glrx3, Gls2, Glt8d2, Glul, Glyat, Glyatl3, Gmeb1, Gna15, Gnal, Gnao1, Gnaq, Gnas, Gnat1, Gnb3, Gng13, Gngt2, Gnpat, Gnrh1, Golga2, Golga7b, Golm2, Golt1b, Gp5, Gp9, Gpa33, Gpat3, Gpatch4, Gpcpd1, Gpd1, Gpha2, Gpn2, Gpnmb, Gpr132, Gpr135, Gpr137c, Gpr152, Gpr153, Gpr156, Gpr17, Gpr179, Gpr19, Gpr25, Gpr4, Gpr45, Gpr50, Gpr55, Gpr61, Gpr62, Gpr68, Gpr84, Gprc5c, Gprin2, Gpsm3, Gpx4, Gpx6, Gramd1c, Grap, Grb7, Grhl2, Grhl3, Grik3, Grin1, Grin1os, Grin2b, Grin2c, Grip2, Gripap1, Grk1, Grk3, Grk4, Grm2, Grm4, Gsc2, Gsdma, Gsdmc3, Gsdmc4, Gsdmcl2, Gsdmcl-ps, Gsg1l, Gssos1, Gstp3, Gstt2, Gtf2a1, Gtf2a1l, Gtf2e2, Gtf2h1, Gtf2h3, Gtf2h4, Gtf3c4, Gt(ROSA)26Sor, Guca1a, Guca1b, Gucd1, Gucy2e, Gucy2g, Gvin2, Gxylt1, Gyg1, Gys2, Gzf1, Gzme, Gzmm, H13, H1f10, H1f6, H2-Aa, H2ac1, H2al3, H2az1, H2bc21, H2bc22, H2bc27, H2bc6, H2-D1, H2-DMa, H2-Eb1, H2-K1, H2-M1, H2-M10.4, H2-Pb, H2-Q6, H2-T22, H2-T11-ps, H3f4, H60b, Hacd1, Hadha, Hadhb, Hal, Hand1, Hap1, Hapln2, Hapln3, Has2, Haus3, Haus5, Haus6, Hba-a1, Hba-a2, Hba-x, Hbegf, Hc, Hcar1, Hcar2, Hcfc1, Hcn4, Hdac1, Hdac5, Hdac7, Hdc (PMID 33045310)
- Hecw1, Hecw2, Hemgn, Hepacam, Hepacam2, Heph, Herpud1, Hes1, Hes2, Hes3, Hexim1, Hey1, Hey2, Hfm1, Hgd, Hgfac, Hhatl, Hhipl2, Hibadh, Hic1, Higd1a, Hinfp, Hint3, Hipk3, Hira, Hirip3, Hjv, Hk1os, Hk3, Hkdc1, Hmcn1, Hmcn2, Hmgcl, Hmgcs2, Hmgn2, Hmx2, Hnf1a, Hnf1b, Hnf4a, Hnrnpf, Hoxa1, Hoxaas3, Hoxd3os1, Hp, Hpca, Hpcal4, Hpd, Hpx, Hr, Hrc, Hrh3, Hrh4, Hs3st3a1, Hs3st6, Hsbp1, Hsbp1l1, Hsd11b2, Hsd17b1, Hsd17b7, Hsf2bp, Hsh2d, Hspa1l, Hspa2, Hspb9, Htr1d, Htr3b, Htr5a, Htr7, Htra2, Hunk, Hyal2, Hycc1, Hydin, Hyou1, Iars2, Iba57, Ica1l, Icam1, Icam2, Icam5, Id4, Ide, Idi1-ps5, Idua, Ifi44, Ifit1bl2, Ifitm1, Ifitm10, Ifna12, Ifna13, Ifna16, Ifna2, Ifnar1, Ifnz, Ift140, Ift22, Ift25, Ift46, Ift74, Ift80, Igdcc4, Igf2bp2, Igfals, Iglon5, Igsf8, Igtp, Ihh, Iigp1, Ikbkb, Ikzf1, Ikzf3, Il10, Il11, Il11ra1, Il12rb2, Il17f, Il17rc, Il17re, Il1a, Il1b, Il1r2, Il1rap, Il21, Il22ra2, Il23a, Il23r, Il2ra, Il2rb, Il3, Il31, Il31ra, Il33, Il5, Il6, Il9r, Ildr1, Ildr2, Hacl2, Impdh2, Ina, Inca1, Ing1, Ing3, Inhbc, Inhbe, Inka2, Ino80d, Ino80dos, Ino80e, Inpp4b (PMID 33045310)
- Inpp5d, Inpp5k, Insig2, Insrr, Insyn1, Ints13, Ints6l, Ints8, Ip6k1, Ipmk, Ipo8, Drc11l, Iqcf5, Iqch, Iqcn, Iqgap2, Irag2, Irak2, Irf4, Irf6, Irf7, Irf8, Irs3, Irs4, Iscu, Ism1, Ism2, Isoc2b, Itga10, Itga2b, Itga6, Itga8, Itgad, Itgae, Itgal, Itgam, Itgax, Itgb3bp, Itgb4, Itgb6, Itih1, Itih4, Itih5, Itih6, Jag1, Jag2, Jakmip3, Jam3, Jhy, Jmjd6, Josd2, Jph2, Jph3, Jup, Kank2, Kank4, Kank4os, Kars1, Kat2b, Kat2b-ps, Kat6b, Katna1, Katnal1, Katnip, Kbtbd11, Kbtbd13, Kbtbd2, Kbtbd6, Kbtbd8, Kcna7, Kcnab2, Kcnb1, Kcnc3, Kcnc4, Kcnd3, Kcne1, Kcne2, Kcnf1, Kcng1, Kcnh1, Kcnh2, Kcnh3, Kcnh4, Kcnh6, Kcnj10, Kcnj11, Kcnj12, Kcnk13, Kcnk2, Kcnk3, Kcnk4, Kcnmb3, Kcnq1, Kcnq2, Kcnq4, Kcns1, Kcnu1, Kcp, Kctd10, Kctd12, Kctd18, Kctd19, Kctd9, Kdelr1, Kdm2a, Kdm4d, Kdm4dl, Kdm5a, Kdm5b, Kdm6a, Kdr, Keg1, Khdc4, Khdrbs3, Kif14, Kif15, Kif17, Kif19b, Kif1a, Kif1b, Kif22, Kif24, Kif26a, Kif26b, Kif28, Kif2a, Kifc1, Kifc2, Kiss1r, Kl, Klb, Klf1, Klf17, Klf4, Klhdc10, Klhdc7b, Klhdc8b, Klhdc9, Klhl10, Klhl11, Klhl22, Klhl33, Klhl35, Klhl40, Klhl41, Klhl6, Klkb1, Klra2, Klrb1a, Klre1 (PMID 33045310)
- Klrk1, Kmt5b, Kncn, Knstrn, Kpna7, Kras, Kremen2, Krt17, Krt20, Krt222, Krt25, Krt28, Krt4, Krt42, Krt5, Krt6a, Krt6b, Krt7, Krt75, Krt78, Krt79, Krt8, Krt86, Krt87, Krt9, Krtap1-5, Krtap31-1, Krtap31-2, Krtap3-2, Krtap3-3, Krtap4-13, Krtap4-2, Krtap9-5, Ksr2, Kxd1, Kyat1, L1cam, L3mbtl1, Lad1, Lag3, Lair1, Lamp2, Lamr1-ps1, Lamtor4, Laptm5, Large2, Larp1b, Lasp1, Lax1, Lbp, Lbr, Lbx1, Lce1f, Lce1m, Lclat1, Lcmt2, Lcn2, Lcorl, Lct, Ldlrad1, Lefty1, Leng8, Lep, Lepr, Letm1, Letm2, Lgals1-ps1, Lgals3bp, Lgi1, Lgr5, Lgsn, Lhb, Lhfpl4, Lhfpl5, Lhx1, Lhx3, Lhx4, Lhx6, Limk2, Lin54, Lingo1, Lingo3, Liph, Lipk, Lipo3, Lipt1, Lix1, Llgl2, Lman1l, Lman2l, Lmbr1l, Lmntd1, Lmntd2, Lmx1a, Lmx1b, Lonrf3, Loricrin, Loxhd1, Loxl2, Lpar5, Lpin1, Lpin3, Lpxn, Lrch4, Lrrn4, Lrg1, Lrif1, Lrig1, Lrit1, Lrp2, Lrp8os3, Lrpprc, Lrrc10b, Lrrc14, Lrrc15, Lrrc23, Lrrc24, Lrrc25, Lrrc26, Lrrc3, Lrrc31, Lrrc39, Lrrc41, Lrrc43, Lrrc4b, Lrrc4c, Lrrc51, Lrrc56, Lrrc57, Lrrc69, Lrrc7, Lrrc74b, Lrrc8a, Lrrfip2, Lrriq3, Lrtm2, Lsg1, Lsm14b, Lsmem1, Lsr, Ltb, Ltb4r1, Ltb4r2, Ltbp2, LTO1, Ltv1, Luc7l, Luc7l2, Lvrn, Ly6g5b, Lypd6b (PMID 33045310)
- Lypd8, Lypla1, Lyplal1, Lyrm1, Lyrm2, Lyrm7, Lysmd4, Lyve1, Lyz2, Lzts3, M1ap, Macf1, Macir, Macroh2a1, Mad2l1bp, Madcam1, Maea, Mafa, Mafb, Maff, Mafk, Magea1, Mageb1, Mageb3, Majin, Man1a, Man1a2, Man1b1, Man1c1, Man2b1, Map2k2, Map2k3os, Map3k15, Map3k19, Mapk14, Mapk15, Mapk8ip1, Mapk8ip2, Marchf3, Marcksl1, Mas1, Matn4, Mau2, Mb, Mbd4, Mbd5, Mblac1, Mboat4, Mbp, Prg2, Mc1r, Mc5r, Mcam, Mccc1os, Mcee, Mcemp1, Mchr1, Mcl1, Mcm7, Mcm8, Mcmdc2, Mcoln3, Mcph1, Mctp2, Mdfic, Mdga1, Mdh1b, Mdm4, Me3, Mecomos, Mecr, Med1, Med12, Med12l, Med13l, Med18, Med21, Med24, Med7, Mef2b, Meig1, Meiob, Meioc, Meiosin, Mep1a, Methig1, Metrnl, Mettl21c, Mettl21e, Mettl24, Mettl25b, Mexis, Mfrp, Mfsd11, Slc68a2, Slc60a2a, Slc60a2-ps2, Slc60a2c, Mgam, Mgam2-ps, Mgat1, Mgat4a, Mgat4b, Mgat4e, Mgat5b, Mgl2, Mgll, Mgme1, Mia2, Miat, Mib2, Mical2, Micos10, Micu3, Mief1, Mindy3, Minpp1-ps, Mir100hg, Mir1945, Mir6972, Mir99ahg, Mix23, Mki67, Mkln1os, Mknk2, Mks1, Mlf2, Mlh1, Mllt11, Mlph, Mlx, Mlycd, Mm2pr, Mmd2, Mmgt2, Mmp12, Mmp15, Mmp17, Mmp21, Mmp25, Mmp9, Mns1, Mnx1, Mon1a, Morc2b, Morf4l1, Morn1, Mospd4, Mov10, Mpc2, Mpdu1 (PMID 33045310)
- Mpg, Mpp4, Mpv17l, Mpzl3, Mrc1, Mreg, Mrgprh, Mrm1, Mrm3, Mrnip, Mroh1, Mroh6, Mroh7, Mroh8, Mrpl17, Mrpl27, Mrpl33, Mrpl35, Mrpl45, Mrpl52, Mrpl9, Mrps18a, Mrps18b, Mrps23, Mrps24, Mrto4, Msantd1, Msc, Msh3, Msh4, Msh5, Msi1, Mslnl, Msrb1, Mss51, Mst1r, Mtarc2, Mtcl1, Mtfr1, Mtfr2, Mthfd2, Mtmr10, Mto1, Mtor, Mtrf1l, Mtrfr, Mttp, Mtus2, Mtx1, Muc17, Muc19, Muc2, Muc21, Muc3a, Muc4, Muc5ac, Muc5b, Mucl3, Mup-ps23, Mxd1, Mxra8, Mybl1, Mybpc2, Mybpc3, Mycbpap, Mycl, Myef2, Myh11, Myh15, Myh6, Myh7, Myh7b, Myl2, Myl6, Myl7, Mylip, Mylk, Mylk3, Mylk4, Mylpf, Mymx, Myo15a, Myo15b, Myo18b, Myo19, Myo1a, Myo1f, Myo1g, Myo1h, Myo3a, Myo3b, Myo7b, Myoc, Myog, Myom3, Myot, Myoz1, Myoz2, Mypn, Myrfl, Myrip, Myt1, Mzb1, N4bp2l2, Naa15, Naa30, Naa50, Naaa, Naaladl1, Nabp1, Nabp2, Nagpa, Naip1, Naip5, Naip6, Nanos2, Nap1l4, Napb, Napg, Naprt, Nat10, Nat2, Nat8f1, Nat8f2, Nat8f4, Nat8l, Natd1, Nav3, Nbea, Nbr1, Ncan, Ncbp2, Nck1, Nckap1, Nckap1l, Ndc1, Nde1, Ndor1, Ndrg3, Ndufb11b, Ndufb4, Ndufs1, Ndufs5, Neb, Necap2, Nectin3, Nefh, Nefm, Negr1, Neil2 (PMID 33045310)
- Nek10, Nek8, Nemp1, Nepn, Neto2, Neu1, Neu2, Neu3, Neurl1a, Neurl2, Neurl3, Neurod2, Neurog2, Nf1, Nfam1, Nfatc2, Nfatc2ip, Nfib, Nfyc, Ngf, Ngfr, Nhlh1, Nhlrc1, Nif3l1, Nip7, Nipsnap1, Nkiras2, Nkpd1, Nkx6-1, Nlgn2, Nlgn3, Nlk, Nlrc3, Nlrc4, Nlrp12, Nlrp2, Nlrp3, Nlrp6, Nmbr, Nmd3, Nmrk2, Nnat, Noa1, Nobox, Noc4l, Noct, Nod1, Nol12, Nos1, Nos2, Nos3, Nostrin, Noto, Notum, Notumos, Nova2, Nox4, Noxo1, Noxred1, Npas4, Npb, Npc1l1, Npffr1, Nphp4, Nphs2, Nppb, Nprl3, Nptn, Nptx1, Nptx2, Nptxr, Nr1h2, Nr1h3, Nr4a2, Nr4a3, Tec, Nrarp, Nras, Nrep, Nrg1, Nrip3, Nrn1l, Nrros, Nrsn2, Nrtn, Nrxn2, Nscme3l, Nsd3, Nsg2, Nsun3, Nsun5, Nsun6, Nt5e, Nt5m, Ntan1, Ntf3, Ntf5, Ntmt1, Ntn3, Ntrk1, Ntrk3, Nts, Nubp1, Nudt7, Numb, Nup210l, Nup214, Nup88, Nutm1, Nwd1, Nwd2, Nxnl1, Nxpe2, Nxpe4, Nxpe5, Nxph3, Nyx, Oas1b, Oas1c, Oas1d, Oas1e, Oas1f, Oas1g, Oas1h, Oas2, Oas3, Oat, Oaz3, Obox1, Obox2, Obox3, Obox3-ps3, Obox3-ps5, Obox3-ps6, Obox3-ps8, Obox4-ps12, Obox4-ps13, Obox4-ps16, Obox4-ps17, Obox4-ps27, Obox4-ps28, Obox4-ps29, Obox4-ps30, Obox4-ps31, Obox4-ps33, Obox4-ps35, Obox4-ps9, Obox5, Obox6, Obscn, Ociad2 (PMID 33045310)
- Ocm, Odad2, Odad3, Odaph, Odf1, Odr4, Ogdh, Olfm2, Olfml2a, Onecut3, Oog4, Oplah, Opn3, Oprd1, Or10ac1, Or10ah1-ps1, Or10h5, Or10k2, Or10q3, Or10v1, Or1ab2, Or1e16, Or1e1c, Or1f19, Or1i2, Or2a12, Or2f1, Or2h2, Or2k2, Or2q1, Or2r11, Or2r2, Or2r3, Or2t48, Or2y14, Or2y17, Or2y1d, Or2y1e, Or2y1f, Or2y1g, Or2y7, Or2y8, Or2z9, Or4c110, Or4c112, Or4d10, Or4d10b, Or4d10c, Or4d11, Or4z4, Or52b1, Or52b4i, Or52w1, Or55b10, Or55b3, Or55b4, Or5b97, Or5k8, Or6d12, Or6d14, Or6e1, Or7c19, Or7d12-ps1, Or7e178, Or8s8, Or9a7, Orai3, Orc2, Orc6, Ormdl2, Osbp2, Oser1, Osgepl1, Osm, Otof, Otogl, Otop2, Otos, Ovca2, Ovgp1, Ovol1, Oxct2a, Oxct2b, Oxnad1, Oxt, Oxtr, P2rx2, P2rx3, P2rx7, P2ry4, P2ry6, P3h3, P4htm, Pabpc1l, Padi1, Padi3, Padi4, Paf1, Pafah1b2, Paip2b, Pak6, Pals1, Pam, Pank1, Papolb, Papolg, Paqr7, Parg, Parp10, Parpbp, Parvg, Pate2, Pate4, Patl2, Pax2, Pax5, Pax7, Pax8, Pbk, Pbld1, Pbld2, Pbxip1, Pcdh1, Pcdh10, Pcdh12, Pcdh17, Pcdh8, Pcdha2, Pcdha3, Pcdha4, Pcdha6, Pcdha8, Pcdhac1, Pcdhb1, Pcdhb21, Pcdhgc4, Pced1a, Pcgf1, Pcgf2, Pcmt1, Pcnp, Pcsk1n, Pcsk4, Pcsk7, Pcyox1, Pdcd1, Pdcd5, Pdcl, Pdcl3, Pde1c (PMID 33045310)
- Pde4c, Pde6b, Pde7a, Pde7b, Pdlim3, Pdlim7, Pdpk1, Pdrg1, Pdss1, Pdss2, Pdxdc1, Pdxk-ps, Pdzd11, Pdzd7, Pdzd9, Pdzk1, Pecam1, Peg10, Pex1, Pex12, Pex16, Pfdn6, Pfkfb2, Pepf, Pgam2, Pgbd5, Pgc, Pgghg, Pglyrp1, Pglyrp2, Pglyrp4, Pgm3, Pgpep1, Pgr, Phactr4, Phc1, Phf24, Phf5a, Phf8, Phkg1, Phkg2, Phlda2, Phldb2, Phox2b, Phyhip, Phyhipl, Phykpl, Pias1, Pias2, Pias4, Picalm, Pierce2, Piezo2, Piga, Pigk, Pigl, Pigo, Pigq, Pigr, Pigw, Pigx, Pigz, Pik3c2a, Pik3c3, Pik3r3, Pik3r4, Pik3r5, Pilrb1, Pilrb2, Pin4, Pinlyp, Pip5k1a, Pip5kl1, Pirb, Pitx1, Piwil2, Pkd1l1, Pkd1l3, Pkd2l1, Pkdrej, Pkhd1, Pkhd1l1, Pkia, Pklr, Pkn2, Pkp3, Pkp4, Pla2g1b, Pla2g4b, Pla2g4e, Pla2g4f, Pla2r1, Plaat5, Plac1, Plagl1, Platr14, Platr4, Plaur, Plb1, Plcb2, Plcd4, Plcl1, Plcxd2, Pld4, Plec, Plek, Plekha4, Plekha7, Plekhb2, Plekhd1, Plekhg1, Plekhg6, Plekhn1, Plet1, Plin1, Plin2, Plin5, Plk2, Plk4, Plk5, Plpbp, Plpp5, Plpp7, Plppr4, Plxna2, Plxnb3, Pm20d1, Pmaip1, Pmel, Pmpcb, Pmvk, Pnck, Pnkd, Pnldc1, Pnliprp2, Pnma2, Pnpla6, Pofut1, Pogz, Polg2, Polk, Polr1c, Polr1e, Polr2a, Polr2c, Polr2j, Polr2l, Pom121l2, Pomgnt1, Pop5 (PMID 33045310)
- Popdc2, Pou3f1, Pou4f1, Pou4f3, Pou5f1, Ppcdc, Ppef1, Ppfia3, Ppfia4, Ppie, Ppig, Ppih, Ppil2, Ppip5k1, Ppm1b, Ppm1d, Ppp1cb, Ppp1r10, Ppp1r11, Ppp1r15a, Ppp1r15b, Ppp1r16b, Ppp1r18, Ppp1r18os, Ppp1r1c, Ppp1r2-ps6, Ppp1r3c, Ppp1r3f, Ppp1r42, Ppp2r1b, Ppp2r2c, Ppp2r3a, Ppp2r5e, Ppp4c, Ppp4r2, Ppp6c, Ppt1, Ppt2, Ppy, Pradc1, Pram1, Pramel1, Pramel11, Pramel12, Pramel14, Pramel16, Pramel17, Pramel18, Pramel19, Pramel20, Pramel21, Pramel23, Pramel24, Pramel28, Pramel30, Pramel31, Pramel32, Pramel33, Pramel34, Pramel36, Pramel37, Pramel39-ps, Pramel40, Pramel43, Pramel44, Pramel45, Pramel46, Pramel49, Pramel50, Prap1, Prc1, Prdm12, Prdm14, Prdm2, Prdx1, Prex1, Prg3, Prkacb, Prkar2a, Prkcg, Prkcq, Prl2a1, Prl3d1, Prl3d2, Prl7a2, Prl7c1, Prl7d1, Prlhr, Prm2, Prmt5, Prmt7, Prmt9, Prob1, Proc, Proca1, Prodh, Prokr2, Prox2, Prpf38a, Prph, Prph2, Prpsap1, Prr14, Prr19, Prr3, Prr5l, Prrt1, Prrt3, Prrt4, Prss22, Prss33, Prss38, Prss47, Prss53, Prss57, Prss8, Prtn3, Psd, Psd2, Psenen, Psg16, Psg17, Psg19, Psma4, Psmb11, Psmb9, Psmd11, Psmd14, Psmd5, Psme2, Pstpip2, Ptcra, Ptgds, Ptgir, Ptgs2, Ptk6, Ptma, Ptpn1, Ptpn18, Ptpn4, Ptpn5, Ptpn7, Ptprc, Ptprcap, Ptpre, Ptprh, Ptprk, Ptprn, Ptpro, Ptpru, Ptprv (PMID 33045310)
- Ptx4, Pus10, Pvalb, Pvt1, Pwwp2a, Pxt1, Pycard, Pygm, Pzp2, Qpctl, Qprt, Qrfpr, Qrich1, Qrich2, Qsox2, Qtrt1, R3hcc1l, R3hdm4, Rab10os, Rab11a, Rab11fip1, Rab11fip4, Rab13, Rab15, Rab19, Rab26os, Rab30, Rab33a, Rab37, Rab3c, Rab42, Rab44, Rab5if, Rabac1, Rabgef1, Rabggta, Rabl2, Rac2, Rac3, Rad50, Rad51c, Rad9b, Raet1e, Rag1, Rai14, Ralbp1, Ralgps1, Ranbp6, Rapgef2, Rapgef6, Rasal1, Rasd1, Rasd2, Rasgef1b, Rasgef1c, Rasgrf2, Rasgrp2, Rasgrp4, Rasl10a, Rasl11b, Rassf1, Rassf4, Rassf6, Raver2, Rbbp6, Rbbp7, Rbbp8nl, Rbfox3, Rbis, Rbm15, Rbm18, Rbm20, Rbm25, Rbm3os, Rbm5, Rbpjl, Rbsn, Rcan3, Rcbtb2, Rcc1, Rcsd1, Rdh10, Rdh16, Rdh19, Rdm1, Rec8, Reep1, Reep2, Reep6, Relch, Relt, Rem2, Renbp, Ret, Retn, Retsat, Rexo4, Rfc4, Rfpl4b, Rfx8, Rgn, Rgs2, Rgs4, Rgs8, Rgs9, Rgs9bp, Rhbdd2, Rhbdd3, Rhbdl3, Rhbg, Rhcg, Rho, Rhoa, Rhof, Rhoh, Rhox12, Rhox7-ps1, Ribc1, Ric3, Ric8b, Rigi, Rimbp2, Rimbp3, Rims4, Rinl, Ripk2, Ripor2, Ripor3, Rln1, Rmdn3, Rmnd5b, Rn7sk, Rnaseh2c, Rnasek, Rnd1, Rnf115, Rnf121, Rnf135, Rnf14, Rnf151, Rnf167, Rnf181, Rnf183, Rnf186, Rnf19b, Rnf208, Rnf213, Rnf222, Rnf223, Rnf225 (PMID 33045310)
- Rnf34, Rnf39, Rnf8, Rnft2, Rnmt, Robo4, Ropn1l, Ror2, Rpap1, Rpgrip1, Rph3a, Rpl10, Rpl17-ps11, Rpl18a, Rpl23a-ps4, Rpl26, Rpl31, Rpl31-ps6, Rpl36al, Rpl38, Rpl39l, Rpl3l, Rpl9-ps1, Rpl9-ps9, Rpn1, Rprd2, Rps13, Rps14, Rps15a, Rps19-ps8, Rps6, Rps6ka6, Rps6kl1, Rps7-ps2, Rptn, Rrp1, Rrp9, Rsf1, Rsph10b, Rsph4a, Rsph9, Rsrp1, Rtbdn, Rtkn2, Rtl9, Rtn3, Rtn4rl1, Rufy4, Rwdd2a, Rxylt1, Ryr1, Ryr2, Ryr3, S100a2, S100a3, S100a6, S100a7a, S100b, Sae1, Safb2, Sag, Samd15, Sap18, Sap30bp, Sapcd1, Sapcd2, Sarm1, Sart3, Sash3, Saxo2, Saxo4, Saxo5, Sbf1, Sbk2, Sbk3, Sbsn, Sbspon, Sc5d, Scamp5, Scarb1, Scarna9, Scd3, Scfd1, Scfd2, Scgb1a1, Scgb1c1, Scgb2a2, Scgb3a1, Schip1, Scin, Scml4, Scn11a, Scn4a, Scn9a, Scnn1a, Scoc, Scrn1, Scrt1, Scube1, Scube3, Sdcbp, Sdcbp2, Sdccag8, Sdf2, Sdk2, Sdr42e1, Sebox, Fut2b, Sec11a, Sec14l5, Sec16a, Sec22c, Sec23b, Sec31b, Sec62, Sec63, Sectm1a, Sectm1b, Sel1l, Sele, Selenof, Selenok-ps7, Selplg, Sema3g, Sema4a, Sema5b, Sema6a, Sema6b, Senp1, Senp3, Septin1, Septin10, Septin11, Septin14, Septin3, Septin4, Serinc1, Serinc2, Serinc4, Serpinb1c, Serpinb2, Serpinb6a, Serpinb6e, Serpinb9, Serpinb9c, Serpinb9d, Serpinb9e, Serpinb9f, Serpinb9h, Serpinc1 (PMID 33045310)
- Serpine3, Serpinf2, Serpini1, Serpini2, Setd1a, Setd3, Sez6, Sez6l, Sez6l2, Sf3a1, Sfmbt1, Sfrp5, Sft2d1, Sft2d3, Sftpb, Sfxn4, Sgca, Sgms2, Sh2b3, Sh2d1b1, Sh2d3c, Sh3glb1, Shank1, Shank2, Shank3, Shb, Shbg, Shcbp1l, Shd, She, Shf, Shisa2, Shisa8, Shisal1, Shisal2b, Shmt1, Shmt2, Shoc1, Shoc2, Shpk, Siglec1, Siglece, Sigmar1, Sim1, Simc1, Sin3b, Sirpa, Sirt1, Sirt2, Sirt3, Sirt7, Skap1, Skic2, Skida1, Skiv2l-ps1, Skp1, Sla, Slamf1, Slamf7, Slamf9, Slc10a5, Slc10a6, Slc12a1, Slc15a2, Slc15a4, Slc16a1, Slc16a10, Slc16a6, Slc16a9, Slc17a5, Slc17a7, Slc17a9, Slc18a1, Slc1a1, Slc1a2, Slc20a1, Slc22a12, Slc22a13, Slc22a7, Slc23a3, Slc23a4, Slc24a4, Slc25a12, Slc25a19, Slc25a3, Slc25a31, Slc25a34, Slc25a42, Slc25a44, Slc26a1, Slc26a8, Slc26a9, Slc29a4, Slc2a13, Slc2a3, Slc2a4, Slc2a5, Slc2a8, Slc30a1, Slc30a2, Slc30a3, Slc33a1, Slc34a2, Slc35a5, Slc35d3, Slc35f1, Slc35g2, Slc35g3, Slc38a3, Slc39a13, Slc39a4, Slc39a8, Slc3a1, Slc3a2, Slc43a1, Slc43a2, Slc44a4, Slc46a1, Slc47a1, Slc47a2, Slc4a1, Slc4a11, Slc4a9, Slc5a4a, Slc5a4b, Slc5a5, Slc5a8, Slc66a1, Slc66a2, Slc6a1, Slc6a12, Slc6a19, Slc6a20a, Slc6a4, Slc7a14, Slc7a3, Slc7a6os, Slc7a8, Slc8a2, Slc8a3, Slco2a1, Slco2b1, Slfn14, Slfn2, Slfn4, Slfn5, Slit1, Slit2, Slpi, Slu7 (PMID 33045310)
